Tacrolimus (USP/INN)
KEGG drug D00107
Also called: Tacrolimus hydrate (JP19); Prograf (TN); Protopic (TN)

## Properties
  Formula: C44H69NO12. H2O
  Exact mass: 821.4925
  Mol weight: 822.03
  Source: Streptomyces tsukubaensis

## Efficacy
  Antiallergic, Immunosuppressant, Calcineurin inhibitor

## Diseases
  Organ rejection in kidney transplant
  Organ rejection in liver transplant
  Organ rejection in heart transplant
  Atopic dermatitis

## Targets
  PPP3C/PPP3R/CHP

## Pathways of the targets
  MAPK signaling pathway (hsa04010)
  Cellular senescence (hsa04218)
  Osteoclast differentiation (hsa04380)
  Natural killer cell mediated cytotoxicity (hsa04650)
  Th1 and Th2 cell differentiation (hsa04658)
  Th17 cell differentiation (hsa04659)
  T cell receptor signaling pathway (hsa04660)

## Metabolism
  Enzyme: CYP3A4

## Class
  Immunological agent
  DG03129  Calcineurin inhibitor
  Anti-inflammatory
  DG01985  Disease modifying anti-rheumatic drug (DMARD)
  Dermatological agent
  DG03243  Atopic dermatitis agent
  Metabolizing enzyme substrate
  DG01633  CYP3A/CYP3A4 substrate
  DG02913  CYP3A4 substrate

## Products
  TACROLIMUS (A-S Medication Solutions), TACROLIMUS (A-S Medication Solutions), TACROLIMUS (Accord Healthcare), TACROLIMUS (Accord Healthcare), TACROLIMUS (Ajenat Pharmaceuticals LLC), TACROLIMUS (American Health Packaging), TACROLIMUS (Amneal Pharmaceuticals NY LLC), TACROLIMUS (Aphena Pharma Solutions - Tennessee), TACROLIMUS (Ascend Laboratories), TACROLIMUS (BPI Labs LLC), TACROLIMUS (Biocon Pharma), TACROLIMUS (Bryant Ranch Prepack), TACROLIMUS (Bryant Ranch Prepack), TACROLIMUS (Bryant Ranch Prepack), TACROLIMUS (Bryant Ranch Prepack), TACROLIMUS (Bryant Ranch Prepack), TACROLIMUS (Bryant Ranch Prepack), TACROLIMUS (CONCORD BIOTECH LIMITED), TACROLIMUS (Cardinal Health 107), TACROLIMUS (Cardinal Health 107), TACROLIMUS (Chengdu Suncadia Medicine), TACROLIMUS (Direct_Rx), TACROLIMUS (Dr. Reddy's Laboratories Limited), TACROLIMUS (E. Fougera & Co. a division of Fougera Pharmaceuticals), TACROLIMUS (Encube Ethicals), TACROLIMUS (Glenmark Pharmaceuticals), TACROLIMUS (Glenmark Pharmaceuticals), TACROLIMUS (Golden State Medical Supply), TACROLIMUS (Hangzhou Zhongmei Huadong Pharmaceutical), TACROLIMUS (Jubilant Cadista Pharmaceuticals), TACROLIMUS (Major Pharmaceuticals), TACROLIMUS (Major Pharmaceuticals), TACROLIMUS (Mylan Pharmaceuticals), TACROLIMUS (MylanInstitutional), TACROLIMUS (NORTHSTAR RX LLC), TACROLIMUS (Nexus Pharmaceuticals), TACROLIMUS (Panacea Biotec Limited), TACROLIMUS (Proficient Rx LP), TACROLIMUS (Quallent Pharmaceuticals Health LLC), TACROLIMUS (Safecor Health LLC), TACROLIMUS (Sandoz), TACROLIMUS (Stellon Biotech), TACROLIMUS (Strides Pharma Science Limited)

## Classification
  Anatomical Therapeutic Chemical (ATC) classification > D DERMATOLOGICALS > D11 OTHER DERMATOLOGICAL PREPARATIONS > D11A OTHER DERMATOLOGICAL PREPARATIONS > D11AH Agents for dermatitis, excluding corticosteroids > D11AH01 Tacrolimus
  Anatomical Therapeutic Chemical (ATC) classification > L ANTINEOPLASTIC AND IMMUNOMODULATING AGENTS > L04 IMMUNOSUPPRESSANTS > L04A IMMUNOSUPPRESSANTS > L04AD Calcineurin inhibitors > L04AD02 Tacrolimus
  USP drug classification > Dermatological Agents > Dermatitis and Pruitus Agents > Dermatitis and Pruitus Agents, Other > Tacrolimus
  USP drug classification > Immunological Agents > Immunosuppressants > Calcineurin Inhibitors > Tacrolimus
  Therapeutic category of drugs in Japan > 1  Agents affecting nervous system and sensory organs > 13  Agents affecting sensory organs > 131  Ophthalmic agents > 1319  Others
  Therapeutic category of drugs in Japan > 2  Agents affecting individual organs > 26  Epidermides > 269  Miscellaneous > 2699  Others
  Therapeutic category of drugs in Japan > 3  Agents affecting metabolism > 39  Other agents affecting metabolism > 399  Miscellaneous > 3999  Others
  Drug groups > Immunological agent > DG03129  Calcineurin inhibitor > DG00439  Tacrolimus
  Drug groups > Anti-inflammatory > DG01985  Disease modifying anti-rheumatic drug (DMARD) > DG00439  Tacrolimus
  Drug groups > Dermatological agent > DG03243  Atopic dermatitis agent
  Drug groups > Metabolizing enzyme substrate > DG01633  CYP3A/CYP3A4 substrate > DG02913  CYP3A4 substrate > DG00439  Tacrolimus
  Drug classes > Immunological agent > DG03129  Calcineurin inhibitor
  Drug classes > Antirheumatic agent > DG01985  Disease modifying anti-rheumatic drug (DMARD)
  Drug classes > Dermatological agent > DG03243  Atopic dermatitis agent
  Target-based classification of drugs > Enzymes > Hydrolases (EC3) > Phosphatases > PPP3C/PPP3R/CHP
  Drugs listed in the Japanese Pharmacopoeia > Chemicals
  New drug approvals in Europe [br08329.html] > European public assessment reports (EPAR) authorised medicine
  Drug metabolizing enzymes and transporters [br08309.html] > Drug metabolizing enzymes

## Comment
  Tacrolimus and FK506-binding protein complex inhibits calcineurin.
  Therapeutic category: 1319 2699 3999
  ATC code: D11AH01 L04AD02
  Chemical structure group: DG00439
  Product (DG00439): D00107<JP/US>

## Cross-references
  CAS: 109581-93-3
  PubChem: 7847175
  ChEBI: 61057
  LigandBox: D00107
  NIKKAJI: J1.629.005J
